Organism: Methylobacterium sp. (strain 4-46)

Sub-pathway: LL-2,6-diaminopimelate from (S)-tetrahydrodipicolinate (succinylase route)
Step 1 of 3: 2,3,4,5-tetrahydropyridine-2,6-dicarboxylate N-succinyltransferase, gene dapD (M446_1397), UniProt B0UJH5, EC 2.3.1.117
  (S)-2,3,4,5-tetrahydrodipicolinate + succinyl-CoA + H2O = (S)-2-succinylamino-6-oxoheptanedioate + CoA [RHEA:17325]
  Location: Cytoplasm
  Evidence for the pathway: by sequence model
Step 3 of 3: Succinyl-diaminopimelate desuccinylase, gene dapE (M446_4235), UniProt B0UP37, EC 3.5.1.18
  N-succinyl-(2S,6S)-2,6-diaminopimelate + H2O = (2S,6S)-2,6-diaminopimelate + succinate [RHEA:22608]
  Cofactors: Zn(2+), Co(2+)
  Function: Catalyzes the hydrolysis of N-succinyl-L,L-diaminopimelic acid (SDAP), forming succinate and LL-2,6-diaminopimelate (DAP), an intermediate involved in the bacterial biosynthesis of lysine and meso-diaminopimelic acid, an essential component of bacterial cell walls.
  Evidence for the pathway: by sequence model

Sub-pathway: DL-2,6-diaminopimelate from LL-2,6-diaminopimelate
Step 1 of 1: Diaminopimelate epimerase, gene dapF (M446_3656), UniProt B0UCI8, EC 5.1.1.7
  (2S,6S)-2,6-diaminopimelate = meso-2,6-diaminopimelate [RHEA:15393]
  Location: Cytoplasm
  Function: Catalyzes the stereoinversion of LL-2,6-diaminopimelate (L,L-DAP) to meso-diaminopimelate (meso-DAP), a precursor of L-lysine and an essential component of the bacterial peptidoglycan.
  Evidence for the pathway: by sequence model

Pathway: L-lysine biosynthesis via DAP pathway (amino-acid biosynthesis) in Methylobacterium sp. (strain 4-46).
